Organism: Homo sapiens
Source: Almen2009, functional category of intercellular communication
Parent category: ion channel

Members (21):
MCOLN1, MCOLN2, MCOLN3, PKD2, PKD2L1, PKD2L2, TRPA1, TRPC1, TRPC4, TRPC5, TRPC6, TRPC7, TRPM3, TRPM5, TRPM7, TRPM8, TRPV2, TRPV3, TRPV4, TRPV5, TRPV6

Category: transient receptor potential cation